Ubiquinone biosynthesis in Xylella fastidiosa (strain 9a5c)

Class: Cofactor biosynthesis

Member: 3-demethoxyubiquinol 3-hydroxylase, gene coq7 (XF_1538), UniProt Q9PD41, EC 1.14.99.60
  a 5-methoxy-2-methyl-3-(all-trans-polyprenyl)benzene-1,4-diol + AH2 + O2 = a 3-demethylubiquinol + A + H2O [RHEA:50908]
  Cofactors: Fe cation
  Location: Cell membrane; Peripheral membrane protein
  Evidence for the pathway: by sequence model
Member: 4-hydroxybenzoate octaprenyltransferase, gene ubiA (XF_0068), UniProt Q9PH76, EC 2.5.1.39
  all-trans-octaprenyl diphosphate + 4-hydroxybenzoate = 4-hydroxy-3-(all-trans-octaprenyl)benzoate + diphosphate [RHEA:27782]
  Cofactors: Mg(2+)
  Location: Cell inner membrane; Multi-pass membrane protein
  Function: Catalyzes the prenylation of para-hydroxybenzoate (PHB) with an all-trans polyprenyl group. Mediates the second step in the final reaction sequence of ubiquinone-8 (UQ-8) biosynthesis, which is the condensation of the polyisoprenoid side chain with PHB, generating the first membrane-bound Q intermediate 3-octaprenyl-4-hydroxybenzoate.
  Evidence for the pathway: by sequence model
Member: Ubiquinone/menaquinone biosynthesis C-methyltransferase UbiE, gene ubiE (XF_1487), UniProt Q9PD92, EC 2.1.1.163, 2.1.1.201
  a 2-demethylmenaquinol + S-adenosyl-L-methionine = a menaquinol + S-adenosyl-L-homocysteine + H(+) [RHEA:42640]
  a 2-methoxy-6-(all-trans-polyprenyl)benzene-1,4-diol + S-adenosyl-L-methionine = a 5-methoxy-2-methyl-3-(all-trans-polyprenyl)benzene-1,4-diol + S-adenosyl-L-homocysteine + H(+) [RHEA:28286]
  Evidence for the pathway: by sequence model
Member: Ubiquinone biosynthesis O-methyltransferase, gene ubiG (XF_2471), UniProt Q9PAM5, EC 2.1.1.222, 2.1.1.64
  a 3-demethylubiquinol + S-adenosyl-L-methionine = a ubiquinol + S-adenosyl-L-homocysteine + H(+) [RHEA:44380]
  a 3-(all-trans-polyprenyl)benzene-1,2-diol + S-adenosyl-L-methionine = a 2-methoxy-6-(all-trans-polyprenyl)phenol + S-adenosyl-L-homocysteine + H(+) [RHEA:31411]
  Function: O-methyltransferase that catalyzes the 2 O-methylation steps in the ubiquinone biosynthetic pathway.
  Evidence for the pathway: by sequence model
Regulator: Probable protein kinase UbiB, gene ubiB (XF_1833), UniProt Q9PCE8, EC 2.7.-.-
  Location: Cell inner membrane; Multi-pass membrane protein
  Function: Is probably a protein kinase regulator of UbiI activity which is involved in aerobic coenzyme Q (ubiquinone) biosynthesis.
